Possible Danio rerio genes, matched automatically to the figure's text: gart, mtr, ahcy, cbsb, cth, gsta.1, gss, gsr, oplah
Possible Homo sapiens genes, matched automatically to the figure's text: GART, MTR, AHCY, CTH, GSTA1, GSS, GSR, OPLAH, MSRA

Caption: Filled shapes in the figure represent overlapping differentially expressed genes between RefSeq and Ensembl annotation. Shapes that are highlighted with glow underlie gene expression information exclusively from Ensembl annotation (); ahcy (adenosylhomocysteinase); aldh1l1 (aldehyde dehydrogenase 1 family, member L1); cbsb (cystathionine-beta-synthase b); cth (cystathionase (cystathionine gamma-lyase)); gart (phosphoribosylglycinamide formyltransferase); gclc (glutamate-cysteine ligase, catalytic subunit); gls2b (glutaminase 2b (liver, mitochondrial); glud1a (glutamate dehydrogenase 1a); got1 (glutamic-oxaloacetic transaminase 1); gpx1b (glutathione peroxidase 1b); GSH (reduced glutathione); gsr (glutathione-disulfide reductase); gss (glutathione synthetase); GSSG (oxidized glutathione); gsta.1 (glutathione S-transferase, alpha tandem duplicate 1); mat1a (methionine adenosyltransferase I alpha); msra (methionine sulfoxide reductase A); mthfr (methylenetetrahydrofolate reductase (NAD(P)H)); mtr (5-methyltetrahydrofolate-homocysteine methyltransferase); oplah (5-oxoprolinase (ATP-hydrolysing)); prmt1 (protein arginine methyltransferase 1); R-S-glutathione (glutathione-S-conjugate); SAH (S-adenosyl-homocysteine); SAM (S-adenosyl-methionine); γ-Glu-Cys (gamma-glutamyl-cysteine); THF (tetrahydrofolate); 5-methyl-THF (5-methyltetrahydrofolate); 10-COH-THF (10-formyl-tetrahydrofolate); 5,10-meTHF (5,10-methylene-THF).
Paper: Parental high dietary arachidonic acid levels modulated the hepatic transcriptome of adult zebrafish (Danio rerio) progeny. Anne-Catrin Adam, et al. PLoS One. 2018;13(8):e0201278. PMC6071982, F5
Pathway figure: Parental high dietary arachidonic acid levels modulated the hepatic transcriptome of adult zebrafish (Danio rerio) progeny
